Ligand: silahexocyclium
Type: synthetic organic

Targets:
1. M1 receptor [Chrm1] (antagonist; pKi 8.7; rat; PMID 2704370)
2. M2 receptor [CHRM2] (antagonist; pKi 7.5; human; PMID 2704370)
3. M3 receptor [CHRM3] (antagonist; pKi 8.9; human; PMID 2704370)
4. M4 receptor [CHRM4] (antagonist; pKi 8.5; human; PMID 2704370)
5. M5 receptor [CHRM5] (antagonist; pKi 8.7; human; PMID 2704370)